lapatinib
Type: chemical
Organism: Homo sapiens
Identifier: CHEBI:49603

Targets:
1. lapatinib (chemical) down-regulates the activity of CSK by chemical inhibition. PMID 21443688
2. lapatinib (chemical) down-regulates the activity of EGFR by chemical inhibition. PMID 22037378
3. lapatinib (chemical) down-regulates EGFR by chemical inhibition. PMID 17892419
4. lapatinib (chemical) down-regulates the activity of ERBB2 by chemical inhibition. PMID 22037378
5. lapatinib (chemical) down-regulates ERBB2 by chemical inhibition. Other, PMID 22056878
6. lapatinib (chemical) down-regulates the activity of KDR by chemical inhibition. PMID 21443688
7. lapatinib (chemical) down-regulates the activity of KIT by chemical inhibition. PMID 21443688
8. lapatinib (chemical) down-regulates the activity of RET by chemical inhibition. PMID 21443688